# phosphatase RapH regulator
KEGG ortholog K20389
Symbol: phrH

Pathways
- Quorum sensing (map02024)

Genes in model organisms
- Bacillus subtilis subsp. subtilis 168: phrH

References
- Hayashi K et al. Bacillus subtilis RghR (YvaN) represses rapG and rapH, which encode inhibitors of expression of the srfA operon. Mol Microbiol 59:1714-29 (2006) doi:10.1111/j.1365-2958.2006.05059.x
